# 1-acyl-sn-glycerol-3-phosphate acyltransferase
KEGG ortholog K00655
Symbol: plsC
EC: 2.3.1.51

## Reactions catalysed
Phosphatidate + CoA <=> 1-Acyl-sn-glycerol 3-phosphate + Acyl-CoA (R02241)
Acyl-[acyl-carrier protein] + 1-Acyl-sn-glycerol 3-phosphate <=> Acyl-carrier protein + Phosphatidate (R09381)

## Pathways
Glycerolipid metabolism (map00561)
Glycerophospholipid metabolism (map00564)
Metabolic pathways (map01100)
Biosynthesis of secondary metabolites (map01110)

## Modules
Triacylglycerol biosynthesis (M00089)

## Functional classification
KEGG Orthology (KO) > Brite Hierarchies > Protein families: metabolism > Lipid biosynthesis proteins
Enzymes > 2. Transferases > 2.3  Acyltransferases > 2.3.1  Transferring groups other than aminoacyl groups > 2.3.1.51  1-acylglycerol-3-phosphate O-acyltransferase
Lipid biosynthesis proteins > Phospholipid acyltransferase > LPAAT/LPLAT

## Genes in model organisms
Arabidopsis thaliana (thale cress): ATS2
Escherichia coli K-12 MG1655: plsC
Bacillus subtilis subsp. subtilis 168: plsC
Oryza sativa japonica (Japanese rice): 4349006
Mycobacterium tuberculosis H37Rv: Rv2182c
Pseudomonas aeruginosa PAO1: lptA
Synechocystis sp. PCC 6803: sll1848

## Cross-references
RN: R02241 R09381
COG: COG0204
GO: 0003841
